parthenolide + reduced [NADPH--hemoprotein reductase] + O2 = 3beta-hydroxyparthenolide + oxidized [NADPH--hemoprotein reductase] + H2O + H(+)
Rhea reaction RHEA:61328

Participants:
- parthenolide: CHEBI:7939; formula C15H20O3, charge 0; SMILES C=C1C(=O)O[C@@H]2[C@H]3O[C@]3(C)CC/C=C(\C)CC[C@@H]12
- reduced [NADPH--hemoprotein reductase]: GENERIC:11964; reactive part FMNH2 (CHEBI:57618)
- O2 [dioxygen]: CHEBI:15379; formula O2, charge 0; SMILES O=O
- 3beta-hydroxyparthenolide [3β-hydroxyparthenolide]: CHEBI:144561; formula C15H20O4, charge 0; SMILES C=C1C(=O)O[C@@H]2[C@H]3O[C@]3(C)[C@@H](O)C/C=C(\C)CC[C@@H]12
- oxidized [NADPH--hemoprotein reductase]: GENERIC:11965; reactive part FMN (CHEBI:58210)
- H2O [water]: CHEBI:15377; formula H2O, charge 0; SMILES O
- H(+) [hydron]: CHEBI:15378; formula H, charge 1; SMILES [H+]
Reaction SMILES (left to right): [H][C@]12O[C@]1(C)CC/C=C(\C)CC[C@@]1([H])C(=C)C(=O)O[C@]21[H].CC1=C(C)C=C2C(=C1)NC1=C(NC(=O)NC1=O)N2C[C@H](O)[C@H](O)[C@H](O)COP(=O)([O-])[O-].O=O>>[H][C@]12O[C@]1(C)[C@@H](O)C/C=C(\C)CC[C@H]1C(=C)C(=O)O[C@@H]12.CC1=C(C)C=C2C(=C1)/N=C1/C(=O)[N-]C(=O)N=C1N2C[C@H](O)[C@H](O)[C@H](O)COP(=O)([O-])[O-].[H]O[H].[H+]
Status: approved, chemically balanced.
Gene Ontology function: GO:0102627 parthenolide 3beta-hydroxylase activity
Cross-references: MetaCyc RXN-15532

Enzymes curated in Swiss-Prot (1 proteins, 1 organisms):
- Tanacetum parthenium (Feverfew) (Matricaria parthenium): CYP71CB1, 3-beta-hydroxylase (X2EW55; physiological direction left-to-right; experimental; PMID:24704560)

Literature: PMID:24704560
